CDH1: innate immunity interactions
Curated in InnateDB. Organism: Homo sapiens.

ARID1A physically associates with CDH1 promoter (physical association; CDH1 DNA). chromatin immunoprecipitation assay, epithelial cell, lymph node, PMID 24293408
CDH1 physically associates with CTNNB1 (physical association; CDH1 DNA). anti bait coimmunoprecipitation, epithelial cell, bronchial epithelial cell line, PMID 16546130
CDH1 physically associates with JUP (physical association; CDH1 DNA). anti bait coimmunoprecipitation, epithelial cell, bronchial epithelial cell line, PMID 16546130